Pathway figure: The unfolded protein response in Arabidopsis
Paper: Endoplasmic Reticulum (ER) Stress Response and Its Physiological Roles in Plants. Yan Deng, et al. Int J Mol Sci. 2013 Apr;14(4):8188-8212. PMC3645738, Figure 3

Caption: The unfolded protein response in Arabidopsis. Arabidopsis plants have two arms of the ER stress signaling pathway, an arm involving the proteolytic processing of membrane-associated basic leucine zipper domain (bZIP) transcription factors (TFs) and an arm involving RNA splicing factor, IRE1. The membrane-associated bZIP TFs, having a cytosol-facing TF domain, a single transmembrane domain and a canonical S1P site on their lumen-facing domain, are translocated to Golgi (by some means likely involving the COPII vesicle machinery; red question mark) and proteolytically processed by site-1 protease (S1P) and site-2 protease (S2P) in response to ER stress. The cytoplasmic components of the released TFs (e.g., bZIP28(t)) enter the nucleus and activate unfolded protein response (UPR) target genes together with CCAAT-box binding proteins composed of NF-Y subunits. Upon ER stress, IRE1 splices bZIP60 mRNA, causing a frameshift leading to the synthesis of a TF without a transmembrane domain, but having acquired a nuclear targeting signal. The spliced form of bZIP60 (bZIP60(s)) is imported into the nucleus to activate UPR target genes. On the other hand, recent studies suggested that IRE1-dependent decay (RIDD) of specific mRNAs may also occur in Arabidopsis (red question mark). It is important to note that it is still unknown whether the activation of IRE1 and bZIP17/bZIP28 involve the disassociation of BiPs and whether bZIP60 functions as a TF together with NF-Y complexes (red question marks). K, kinase domain; R, RNase domain.
